Organism: Homo sapiens

Steps in order:

(1) 5-phospho-alpha-D-ribose 1-diphosphate + L-glutamine + H2O → 5-phospho-beta-D-ribosyl-amine + L-glutamate + diphosphate
Inputs: gln + 5-phospho-alpha-D-ribose 1-diphosphate + H2O
Outputs: diphosphate + glt + 5-phospho-beta-D-ribosyl-amine
Takes place in: cytosol
Enzyme or catalyst: ATase (PPAT) | amidophosphoribosyltransferase precursor (EC 2.4.2.14)
Leads to: step 2

(2) ATP + 5-phospho-beta-D-ribosyl-amine + glycine → ADP + 5-phospho-ribosyl-glycineamide + phosphate + H+
Inputs: ATP + gly + 5-phospho-beta-D-ribosyl-amine
Outputs: 5-phospho-ribosyl-glycineamide + ADP + phosphate + H+
Takes place in: cytosol
Enzyme or catalyst: GART [cytoplasm] (EC 6.3.4.13)
Where:
  gly = glycine
  5-phospho-ribosyl-glycineamide = N(1)-(5-phospho-D-ribosyl)glycinamide
Leads to: step 3

(3) 5-phospho-ribosyl-glycineamide + 10-formyl-tetrahydrofolate → 5'-phosphoribosyl-N-formylglycineamide + tetrahydrofolate + H+
Inputs: 10-formyl-tetrahydrofolate + 5-phospho-ribosyl-glycineamide
Outputs: 5'-phosphoribosyl-N-formylglycineamide + tetrahydrofolate + H+
Takes place in: cytosol
Enzyme or catalyst: GART [cytoplasm] (EC 2.1.2.2)
Trifunctional polypeptide; has phosphoribosylaminoimidazole synthetase, phosphoribosylglycinamide formyltransferase and synthetase activity; required for de novo purine biosynthesis. Summary: The protein encoded by this gene is a trifunctional polypeptide. It has phosphoribosylglycinamide formyltransferase, phosphoribosylglycinamide synthetase, phosphoribosylaminoimidazole synthetase activity which is required for de novo purine biosynthesis. This enzyme is highly conserved in vertebrates. Alternative splicing of this gene results in two transcript variants encoding different isoforms. (PMID 11125071)
Where:
  5'-phosphoribosyl-N-formylglycineamide = N(2)-formyl-N(1)-(5-phospho-D-ribosyl)glycinamide
References, PMID: 12450384, 10830953, 2050105, 9328467, 9224613, 2147474, 6232198, 2183217
Leads to: step 4

(4) ATP + 5'-phosphoribosyl-N-formylglycineamide + L-glutamine + H2O → L-glutamate + ADP + 5-phosphoribosyl-N-formylglycineamidine + phosphate + H+
Inputs: ATP + H2O + 5'-phosphoribosyl-N-formylglycineamide + gln
Outputs: 5-phosphoribosyl-N-formylglycineamidine + glt + ADP + H+ + phosphate
Takes place in: cytosol
Enzyme or catalyst: FGAMS (PFAS) [cytoplasm] (EC 6.3.5.3)
Where:
  5-phosphoribosyl-N-formylglycineamidine = 2-formamido-N(1)-(5-phospho-D-ribosyl)acetamidine
Leads to: step 5

(5) ATP + 5-phosphoribosyl-N-formylglycineamidine → ADP + 5-amino-1-(5-phospho-D-ribosyl)imidazole + phosphate + H+
Inputs: 5-phosphoribosyl-N-formylglycineamidine + ATP
Outputs: 5-amino-1-(5-phospho-D-ribosyl)imidazole + ADP + phosphate + H+
Takes place in: cytosol
Enzyme or catalyst: GART [cytoplasm] (EC 6.3.3.1)
Where:
  5-amino-1-(5-phospho-D-ribosyl)imidazole = 5-amino-1-(5-phospho-beta-D-ribosyl)imidazole

Members (4): GART, PFAS, PPAT, amidophosphoribosyltransferase precursor

These steps make up the pathway: 5-aminoimidazole ribonucleotide biosynthesis I
HumanCyc (Pathway Commons 12) PWY-6121